A drug

Properties:
  Formula: C32H58N6O5. HCl
  Exact mass: 642.4235
  Mol weight: 643.30

Efficacy:
  Antineoplastic, Tubulin depolymerization inhibitor

Pathways of the targets:
  Gap junction (hsa04540)

This drug is Tasidotin hydrochloride (USAN).
KEGG drug D06009

Classification:
  Target-based classification of drugs > Not elsewhere classified > Cellular process > Cytoskeleton > TUBB

Comment:
  Treatment of patients with advanced, refractory neoplasms (microtubule stabilizing agent)

Cross-references:
  CAS: 623174-20-9
  PubChem: 47207667
  LigandBox: D06009
